5,15-Diphenyl-21H,23H-porphine
Type: chemical
Organism: Homo sapiens
Identifier: CID:10895852

Targets:
1. 5,15-Diphenyl-21H,23H-porphine (chemical) down-regulates the activity of STAT3 by chemical inhibition. PMID 26260587